Pathway figure: Regulation of p53 and MDM2 and the outcomes of p53 activation
Paper: Targeting the MDM2-p53 Interaction for Cancer Therapy. Sanjeev Shangary, et al. Clin Cancer Res. ;14(17):5318-5324. PMC2676446, Fig. 1
Candidate Homo sapiens genes, from OCR of the figure and alias matching: MDM2, FAS, BAX, ATR, ATM, XPC

Caption: Regulation of p53 and MDM2 and the outcomes of p53 activation. A, MDM2 inhibits p53 through an autoregulatory loop. MDM2 directly binds to the transactivation domain of p53 and inhibits its transcriptional activity, causes the ubiquitination and proteasomal degradation of p53, and exports p53 out of the nucleus which promotes p53 degradation and inhibits its activity. MDMX, a homologue of MDM2, also directly binds to the transactivation domain of p53 and inhibits p53 activity, but does not induce p53 degradation. ARF binds to MDM2 and sequesters MDM2 into the nucleolus, leading to the stabilization of p53. B, activation of p53 can also lead to induction of apoptosis via intrinsic (mitochondrial) and extrinsic (death receptor) apoptosis pathways. Apoptosis can be transcriptional-dependent or -independent because p53 itself can participate in mitochondrial mediated apoptosis through interaction with proapoptotic and antiapoptotic members of the Bcl-2 family. C, activation of p53 can halt cell cycle progression in the G1-S and G2-M boundaries of cell cycle through the up-regulation of the p21, Gadd45, and 14-3-3-σ proteins. Transition into the S-phase requires cyclin-dependent kinases (CDK), such as CDK2, which phosphorylates and inactivates Rb, rendering E2F free and transcriptionally active, leading to cell cycle progression. However, p53 activation induces the CDK inhibitor p21, which leads to cell cycle arrest. Furthermore, Cdc2/cyclinE activity is essential for entry into mitosis, and this activity can be inhibited by p21, Gadd45, and 14-3-3-σ, resulting in G2-M phase arrest. D, senescence is a potent tumor suppressor mechanism of p53. Telomere erosion, DNA damage, and oxidative stress or oncogenic stress can signal p53 activation, triggering senescence response via the p21-Rb-E2F signaling pathway. Oncogenic Ras can activate MAPkinase pathway that phosphorylates and activates p53 and also induces the expression of ARF, which in turn binds to and inhibits MDM2, leading to the up-regulation of p53 and the induction of senescence. E, p53 can suppress angiogenesis through the down-regulation of proangiogenic proteins and up-regulation of antiangiogenic proteins. In addition, p53 can bind to HIF-1α, a promoter of angiogenesis during hypoxia, and target it for degradation by MDM2. In a p53-independent manner, HIF-1α interacts with the p53-binding domain of MDM2, and transcriptionally up-regulates the vascular endothelial growth factor (VEGF), promoting angiogenesis. F, p53 plays a critical role in DNA damage repair. DNA damage and replication errors can activate ataxia telangiectasia mutated (ATM) and ataxia telangiectasia and Rad-related (ATR) kinases, which trigger several cellular responses, including DNA repair. ATM and ATR can phosphorylate DNA repair protein 53BP1 as well as induce the accumulation of p53 through phosphorylation directly or via CHK1and CHK2 kinases. p53 participates in DNA repair in a transactivation-dependent manner through the up-regulation of proteins such as p53R2 (p53-inducible small subunit of ribonucleotide reductase), p48 (gene product of DDB2 gene), and XPC (xeroderma pigmentosum group C protein), and in an independent manner through interaction with other DNA repair proteins, such as 53BP1.
